vtg4 (ZFIN:ZDB-GENE-001201-3)
GO-CAM causal activity model. Organism: Danio rerio.

Annotated activities:
- vtg4 has protein binding; input zar1 [physical interaction: PMID 27913641]